triglucosylalkylacylglycerol sulfotransferase
Rhea reaction RHEA:13273

Enzyme classification: EC 2.8.2.19, triglucosylalkylacylglycerol sulfotransferase
Equation: an alpha-D-glucosyl-(1->6)-alpha-D-glucosyl-(1->6)-alpha-D-glucosyl-(1->3)-1-alkyl-2-acylglycerol + 3'-phosphoadenylyl sulfate = a 6-sulfo-alpha-D-glucosyl-(1->6)-alpha-D-glucosyl-(1->6)-alpha-D-glucosyl-(1->3)-1-alkyl-2-acylglycerol + adenosine 3',5'-bisphosphate + H(+)
Participants:
- an alpha-D-glucosyl-(1->6)-alpha-D-glucosyl-(1->6)-alpha-D-glucosyl-(1->3)-1-alkyl-2-acylglycerol [α-D-glucosyl-(1→6)-α-D-glucosyl-(1→6)-α-D-glucosyl-(1→3')-1-alkyl-2-acylglycerol]: CHEBI:16295; formula C22H36O19R2, charge 0; SMILES *OCC(CO[C@H]1O[C@H](CO[C@H]2O[C@H](CO[C@H]3O[C@H](CO)[C@@H](O)[C@H](O)[C@H]3O)[C@@H](O)[C@H](O)[C@H]2O)[C@@H](O)[C@H](O)[C@H]1O)OC(*)=O
- 3'-phosphoadenylyl sulfate [3'-phosphonato-5'-adenylyl sulfate(4−)]: CHEBI:58339; formula C10H11N5O13P2S, charge -4; SMILES Nc1ncnc2c1ncn2[C@@H]1O[C@H](COP(=O)([O-])OS(=O)(=O)[O-])[C@@H](OP(=O)([O-])[O-])[C@H]1O
- a 6-sulfo-alpha-D-glucosyl-(1->6)-alpha-D-glucosyl-(1->6)-alpha-D-glucosyl-(1->3)-1-alkyl-2-acylglycerol [6-O-sulfonato-α-D-Glc-(1→6)-α-D-Glc-(1→6)-α-D-Glc-(1→3)-1-O-alkyl-2-O-acylglycerol]: CHEBI:58028; formula C22H35O22SR2, charge -1; SMILES [1*]C(=O)OC(CO[2*])CO[C@H]1O[C@H](CO[C@H]2O[C@H](CO[C@H]3O[C@H](COS(=O)(=O)[O-])[C@@H](O)[C@H](O)[C@H]3O)[C@@H](O)[C@H](O)[C@H]2O)[C@@H](O)[C@H](O)[C@H]1O
- adenosine 3',5'-bisphosphate [adenosine 3',5'-bismonophosphate(4−)]: CHEBI:58343; formula C10H11N5O10P2, charge -4; SMILES Nc1ncnc2c1ncn2[C@@H]1O[C@H](COP(=O)([O-])[O-])[C@@H](OP(=O)([O-])[O-])[C@H]1O
- H(+) [hydron]: CHEBI:15378; formula H, charge 1; SMILES [H+]
Reaction SMILES (left to right): *OCC(CO[C@H]1O[C@H](CO[C@H]2O[C@H](CO[C@H]3O[C@H](CO)[C@@H](O)[C@H](O)[C@H]3O)[C@@H](O)[C@H](O)[C@H]2O)[C@@H](O)[C@H](O)[C@H]1O)OC(*)=O.NC1=NC=NC2=C1N=CN2[C@@H]1O[C@H](COP(=O)([O-])OS(=O)(=O)[O-])[C@@H](OP(=O)([O-])[O-])[C@H]1O>>[1*]C(=O)OC(CO[2*])CO[C@H]1O[C@H](CO[C@H]2O[C@H](CO[C@H]3O[C@H](COS(=O)(=O)[O-])[C@@H](O)[C@H](O)[C@H]3O)[C@@H](O)[C@H](O)[C@H]2O)[C@@H](O)[C@H](O)[C@H]1O.NC1=NC=NC2=C1N=CN2[C@@H]1O[C@H](COP(=O)([O-])[O-])[C@@H](OP(=O)([O-])[O-])[C@H]1O.[H+]
Status: approved, chemically balanced.
Gene Ontology function: GO:0047363 triglucosylalkylacylglycerol sulfotransferase activity
Cross-references: MetaCyc 2.8.2.19-RXN; KEGG R04643

Literature: PMID:6956577
